RAC3: pathway-derived functional interactions
Reactome functional interaction network. Organism: Homo sapiens.

RAC3 is acted on by [catalysis] ARHGAP1, ARHGAP15, ARHGAP26, ARHGAP35, ARHGAP6, MCF2, PREX1, RACGAP1, TIAM1, TRIO, VAV2.
RAC3 is functionally linked, without direction, to [same complex, shared input] ABI1, BRK1, CYBA, CYBB, CYFIP1, NCF1, NCF2, NCF4, NCKAP1, NCKAP1L, NOX1, NOX3, NOXA1, NOXO1, PAK2, WASF1, WASF2.